18S U11/U12 snRNP

Organism: Homo sapiens

Subunits:
U11/U12 small nuclear ribonucleoprotein 25 kDa protein (SNRNP25, UniProt Q9BV90)
U11/U12 small nuclear ribonucleoprotein 48 kDa protein (SNRNP48, UniProt Q6IEG0). Likely involved in U12-type 5' splice site recognition.
Putative pre-mRNA-splicing factor ATP-dependent RNA helicase DHX15 (DHX15, UniProt O43143), EC 3.6.4.13. Pre-mRNA processing factor involved in disassembly of spliceosomes after the release of mature mRNA (By similarity).
Programmed cell death protein 7 (PDCD7, UniProt Q8N8D1). Promotes apoptosis when overexpressed.
Pre-mRNA-processing-splicing factor 8 (PRPF8, UniProt Q6P2Q9). Functions as a scaffold that mediates the ordered assembly of spliceosomal proteins and snRNAs. Required for the assembly of the U4/U6-U5 tri-snRNP complex. Functions as scaffold that positions spliceosomal U2, U5 and U6 snRNAs at splice sites on pre-mRNA substrates, so that splicing can occur. Interacts with both the 5' and the 3' splice site.
RNA-binding protein 40 (RNPC3, UniProt Q96LT9). Participates in pre-mRNA U12-dependent splicing, performed by the minor spliceosome which removes U12-type introns. U12-type introns comprises less than 1% of all non-coding sequences. Binds to the 3'-stem-loop of m(7)G-capped U12 snRNA.
Splicing factor 3B subunit 1 (SF3B1, UniProt O75533). Subunit of the splicing factor SF3B required for 'A' complex assembly formed by the stable binding of U2 snRNP to the branchpoint sequence (BPS) in pre-mRNA. Sequence independent binding of SF3A/SF3B complex upstream of the branch site is essential, it may anchor U2 snRNP to the pre-mRNA. May also be involved in the assembly of the 'E' complex. Belongs also to the minor U12-dependent spliceosome, which is involved in the splicing of rare class of nuclear pre-mRNA intron.
Splicing factor 3B subunit 6 (SF3B6, UniProt Q9Y3B4). Necessary for the splicing of pre-mRNA. Directly contacts the pre-mRNA branch site adenosine for the first catalytic step of splicing. Enters the spliceosome and associates with the pre-mRNA branch site as part of the 17S U2 or, in the case of the minor spliceosome, as part of the 18S U11/U12 snRNP complex, and thus may facilitate the interaction of these snRNP with the branch sites of U2 and U12 respectively.
Splicing factor 3B subunit 2 (SF3B2, UniProt Q13435). Subunit of the splicing factor SF3B required for 'A' complex assembly formed by the stable binding of U2 snRNP to the branchpoint sequence (BPS) in pre-mRNA. Sequence independent binding of SF3A/SF3B complex upstream of the branch site is essential, it may anchor U2 snRNP to the pre-mRNA. May also be involved in the assembly of the 'E' complex. Belongs also to the minor U12-dependent spliceosome, which is involved in the splicing of rare class of nuclear pre-mRNA intron.
Splicing factor 3B subunit 3 (SF3B3, UniProt Q15393). Subunit of the splicing factor SF3B required for 'A' complex assembly formed by the stable binding of U2 snRNP to the branchpoint sequence (BPS) in pre-mRNA. Sequence independent binding of SF3A/SF3B complex upstream of the branch site is essential, it may anchor U2 snRNP to the pre-mRNA. May also be involved in the assembly of the 'E' complex. Belongs also to the minor U12-dependent spliceosome, which is involved in the splicing of rare class of nuclear pre-mRNA intron.
Splicing factor 3B subunit 4 (SF3B4, UniProt Q15427). Subunit of the splicing factor SF3B required for 'A' complex assembly formed by the stable binding of U2 snRNP to the branchpoint sequence (BPS) in pre-mRNA. Sequence independent binding of SF3A/SF3B complex upstream of the branch site is essential, it may anchor U2 snRNP to the pre-mRNA. May also be involved in the assembly of the 'E' complex. SF3B4 has been found in complex 'B' and 'C' as well. Belongs also to the minor U12-dependent spliceosome, which is involved in the splicing of rare class of nuclear pre-mRNA intron.
Splicing factor 3B subunit 5 (SF3B5, UniProt Q9BWJ5)
Small nuclear ribonucleoprotein-associated proteins B and B' (SNRPB, UniProt P14678). Core component of the spliceosomal U1, U2, U4 and U5 small nuclear ribonucleoproteins (snRNPs), the building blocks of the spliceosome. Thereby, plays an important role in the splicing of cellular pre-mRNAs. Most spliceosomal snRNPs contain a common set of Sm proteins SNRPB, SNRPD1, SNRPD2, SNRPD3, SNRPE, SNRPF and SNRPG that assemble in an heptameric protein ring on the Sm site of the small nuclear RNA to form the core snRNP. As part of the U7 snRNP it is involved in histone 3'-end processing.
Small nuclear ribonucleoprotein Sm D1 (SNRPD1, UniProt P62314). Core component of the spliceosomal U1, U2, U4 and U5 small nuclear ribonucleoproteins (snRNPs), the building blocks of the spliceosome. Thereby, plays an important role in the splicing of cellular pre-mRNAs. Most spliceosomal snRNPs contain a common set of Sm proteins SNRPB, SNRPD1, SNRPD2, SNRPD3, SNRPE, SNRPF and SNRPG that assemble in an heptameric protein ring on the Sm site of the small nuclear RNA to form the core snRNP. May act as a charged protein scaffold to promote snRNP assembly or strengthen snRNP-snRNP interactions through nonspecific electrostatic contacts with RNA.
Small nuclear ribonucleoprotein Sm D2 (SNRPD2, UniProt P62316). Core component of the spliceosomal U1, U2, U4 and U5 small nuclear ribonucleoproteins (snRNPs), the building blocks of the spliceosome. Thereby, plays an important role in the splicing of cellular pre-mRNAs. Most spliceosomal snRNPs contain a common set of Sm proteins SNRPB, SNRPD1, SNRPD2, SNRPD3, SNRPE, SNRPF and SNRPG that assemble in an heptameric protein ring on the Sm site of the small nuclear RNA to form the core snRNP.
Small nuclear ribonucleoprotein Sm D3 (SNRPD3, UniProt P62318). Core component of the spliceosomal U1, U2, U4 and U5 small nuclear ribonucleoproteins (snRNPs), the building blocks of the spliceosome. Thereby, plays an important role in the splicing of cellular pre-mRNAs. Most spliceosomal snRNPs contain a common set of Sm proteins SNRPB, SNRPD1, SNRPD2, SNRPD3, SNRPE, SNRPF and SNRPG that assemble in an heptameric protein ring on the Sm site of the small nuclear RNA to form the core snRNP. As part of the U7 snRNP it is involved in histone 3'-end processing.
Small nuclear ribonucleoprotein E (SNRPE, UniProt P62304). Core component of the spliceosomal U1, U2, U4 and U5 small nuclear ribonucleoproteins (snRNPs), the building blocks of the spliceosome. Thereby, plays an important role in the splicing of cellular pre-mRNAs. Most spliceosomal snRNPs contain a common set of Sm proteins SNRPB, SNRPD1, SNRPD2, SNRPD3, SNRPE, SNRPF and SNRPG that assemble in an heptameric protein ring on the Sm site of the small nuclear RNA to form the core snRNP. As part of the U7 snRNP it is involved in histone 3'-end processing. May indirectly play a role in hair development.
Small nuclear ribonucleoprotein F (SNRPF, UniProt P62306). Core component of the spliceosomal U1, U2, U4 and U5 small nuclear ribonucleoproteins (snRNPs), the building blocks of the spliceosome. Thereby, plays an important role in the splicing of cellular pre-mRNAs. Most spliceosomal snRNPs contain a common set of Sm proteins SNRPB, SNRPD1, SNRPD2, SNRPD3, SNRPE, SNRPF and SNRPG that assemble in an heptameric protein ring on the Sm site of the small nuclear RNA to form the core snRNP. As part of the U7 snRNP it is involved in histone 3'-end processing.
Small nuclear ribonucleoprotein G (SNRPG, UniProt P62308). Core component of the spliceosomal U1, U2, U4 and U5 small nuclear ribonucleoproteins (snRNPs), the building blocks of the spliceosome. Thereby, plays an important role in the splicing of cellular pre-mRNAs. Most spliceosomal snRNPs contain a common set of Sm proteins SNRPB, SNRPD1, SNRPD2, SNRPD3, SNRPE, SNRPF and SNRPG that assemble in an heptameric protein ring on the Sm site of the small nuclear RNA to form the core snRNP. Appears to function in the U7 snRNP complex that is involved in histone 3'-end processing.
U11/U12 small nuclear ribonucleoprotein 35 kDa protein (SNRNP35, UniProt Q16560)
Nuclease-sensitive element-binding protein 1 (YBX1, UniProt P67809). Mediates pre-mRNA alternative splicing regulation. Binds to splice sites in pre-mRNA and regulates splice site selection. Binds and stabilizes cytoplasmic mRNA. Contributes to the regulation of translation by modulating the interaction between the mRNA and eukaryotic initiation factors (By similarity). Regulates the transcription of numerous genes. Its transcriptional activity on the multidrug resistance gene MDR1 is enhanced in presence of the APEX1 acetylated form at 'Lys-6' and 'Lys-7'. Binds to promoters that contain a Y-box (5'-CTGATTGGCCAA-3'), such as MDR1 and HLA class II genes. Promotes separation of DNA strands that contain mismatches or are modified by cisplatin. Has endonucleolytic activity and can introduce nicks or breaks into double-stranded DNA (in vitro). May play a role in DNA repair. Component of the CRD-mediated complex that promotes MYC mRNA stability. Binds preferentially to the 5'-[CU]CUGCG-3' motif in vitro.
Zinc finger CCHC-type and RNA-binding motif-containing protein 1 (ZCRB1, UniProt Q8TBF4)
Zinc finger matrin-type protein 5 (ZMAT5, UniProt Q9UDW3)
U2 small nuclear ribonucleoprotein auxiliary factor 35 kDa subunit-related protein 2 (ZRSR2, UniProt Q15696). Pre-mRNA-binding protein required for splicing of both U2- and U12-type introns. Selectively interacts with the 3'-splice site of U2- and U12-type pre-mRNAs and promotes different steps in U2 and U12 intron splicing. Recruited to U12 pre-mRNAs in an ATP-dependent manner and is required for assembly of the prespliceosome, a precursor to other spliceosomal complexes. For U2-type introns, it is selectively and specifically required for the second step of splicing.